# Quinapril hydrochloride
KEGG compound C07340

## Properties
  Formula: C25H30N2O5. HCl
  Exact mass: 474.1922
  Mol weight: 474.977

## Comment
  Same as: D00459

## Cross-references
  CAS: 82586-55-8
  PubChem: 9547
  ChEBI: 8714
  NIKKAJI: J400.159A
